Ligand: α-helical CRF
Type: peptide

Targets:
- CRF1 receptor [CRHR1] (antagonist; pKd 7.3-7.8; human; PMID 9918582)
- CRF2 receptor [Crhr2] (antagonist; pKd 9.0-9.1; mouse; PMID 9918582)
- CRF2 receptor [Crhr2] (antagonist; pKd 8.3-8.4; rat; PMID 9918582)